Relations of Homo sapiens RNF185-AS1 in Comparative Toxicogenomics Database, through Pathway Commons

RNF185-AS1 is affected by sodium arsenite [PMID 34032870].